Curated chemical-gene interactions, Comparative Toxicogenomics Database
Organism: Mus musculus

The compound results in increased secretion of protein:
- Il2 (PMID 8892617)

The compound results in increased expression of protein:
- Tnf (PMID 8892617)

Effects on cell and tissue processes:
- the compound results in increased cell population proliferation, in T-Lymphocytes (PMID 8892617)

Compound: enterotoxin F, Staphylococcal (MeSH C030107)
